ADP-L-glycero-beta-D-manno-heptose biosynthesis in Salmonella newport (strain SL254)

Class: Nucleotide-sugar biosynthesis

Sub-pathway: ADP-L-glycero-beta-D-manno-heptose from D-glycero-beta-D-manno-heptose 7-phosphate
Step 1 of 4: Bifunctional protein HldE, gene hldE (SNSL254_A3460), UniProt B4T670, EC 2.7.1.167, 2.7.7.70
  D-glycero-beta-D-manno-heptose 7-phosphate + ATP = D-glycero-beta-D-manno-heptose 1,7-bisphosphate + ADP + H(+) [RHEA:27473]
  D-glycero-beta-D-manno-heptose 1-phosphate + ATP + H(+) = ADP-D-glycero-beta-D-manno-heptose + diphosphate [RHEA:27465]
  Function: Catalyzes the phosphorylation of D-glycero-D-manno-heptose 7-phosphate at the C-1 position to selectively form D-glycero-beta-D-manno-heptose-1,7-bisphosphate.
  Function: Catalyzes the ADP transfer from ATP to D-glycero-beta-D-manno-heptose 1-phosphate, yielding ADP-D-glycero-beta-D-manno-heptose.
  Evidence for the pathway: by sequence model
Step 3 of 4: Bifunctional protein HldE, gene hldE (SNSL254_A3460), UniProt B4T670, EC 2.7.1.167, 2.7.7.70
  D-glycero-beta-D-manno-heptose 7-phosphate + ATP = D-glycero-beta-D-manno-heptose 1,7-bisphosphate + ADP + H(+) [RHEA:27473]
  D-glycero-beta-D-manno-heptose 1-phosphate + ATP + H(+) = ADP-D-glycero-beta-D-manno-heptose + diphosphate [RHEA:27465]
  Evidence for the pathway: by sequence model
Step 4 of 4: ADP-L-glycero-D-manno-heptose-6-epimerase, gene hldD (SNSL254_A3990), UniProt B4SXC1, EC 5.1.3.20
  ADP-D-glycero-beta-D-manno-heptose = ADP-L-glycero-beta-D-manno-heptose [RHEA:17577]
  Cofactors: NADP(+)
  Function: Catalyzes the interconversion between ADP-D-glycero-beta-D-manno-heptose and ADP-L-glycero-beta-D-manno-heptose via an epimerization at carbon 6 of the heptose.
  Evidence for the pathway: by sequence model
